Text mining of the figure suggests these Homo sapiens genes: MED1, CPT1A, ULK1, FUNDC1, GNE, CAMKK2

Caption: TH increases transcription of genes involved in autophagy, mitochondrial biogenesis, and lipid metabolism. Increases in mitochondrial β-oxidation of fatty acids increase ROS which then serve as signaling molecules to activate the CAMKK2-AMPK-ULK1 pathway to stimulate lipophagy. Lipophagy mobilizes lipolysis of triglycerides stored in LDs as free fatty acids that act as fuel for mitochondrial utilization. ROS also activates mitophagy to remove damaged mitochondria. TH: Thyroid hormone; ROS: reactive oxygen species; LDs: lipid droplets; CAMKK2: calcium/calmodulin dependent protein kinase kinase 2; AMPK: AMP-activated protein kinase; ULK1: unc-51 like autophagy activating kinase 1.
Paper: The roles of autophagy and thyroid hormone in the pathogenesis and treatment of NAFLD. Jin Zhou, et al. Hepatoma Res. ;7:72. PMC7611989, F2
Pathway figure: TH effects on hepatic autophagy
